AGFG1: pathway-derived functional interactions
Reactome functional interaction network. Organism: Homo sapiens.

AGFG1 is functionally linked, without direction, to [same complex, shared input] AAK1, ACTR2, ACTR3, AMPH, AP2A1, AP2A2, AP2B1, AP2M1, AP2S1, ARPC1A, ARPC2, ARPC3, ARPC4, ARPC5, BIN1, CLTA, CLTB, CLTC, CLTCL1, CTTN, DNAJC6, DNM2, EPS15, FCHO1, FCHO2, FNBP1, FNBP1L, GAK, GAPVD1, HIP1, HIP1R, HSPA8, ITSN1, NECAP1, OCRL, PACSIN2, PIK3C2A, RAB5A, REPS1, SGIP1, SH3GL2, SNX9, SYNJ1, SYNJ2, TRIP10, VAMP7, WASL.